Proteomic Landscape of Extracellular Vesicles for Diffuse Large B-Cell Lymphoma Subtyping
Proteomic Landscape of Extracellular Vesicles for Diffuse Large B-Cell Lymphoma Subtyping. Ana Sofia Carvalho, et al. Int J Mol Sci. 2021 Oct;22(20):11004. PMC8536203, F9

B-cell receptor signaling pathway with identified proteins from whole cells color coded according to log2 fold change. Log2 fold change from nonsignificantly regulated proteins based on the adjusted p value were set to zero before plotting with the R package Pathview.

Text mining of the figure suggests these Homo sapiens genes: LILRB2, CD22, CD72, CD79A, CD79B, IFITM1, CD19, CD81, PTPN6, LYN, BTK, SYK, VAV1, FCGR2B, BLNK, PIK3AP1, GRB2, PIK3CB, SOS1, PLCG2, PRKCB, DAPP1, HRAS, RASGRP3, PPP3CA, RAF1, CHUK, IKBKG, IKBKB, CARD11, MALT1, HP, GSK3B, MAP2K1, NFKBIB, FOS, GC
